Relations of Homo sapiens LRATD2 in Comparative Toxicogenomics Database, through Pathway Commons
Gene-to-gene relations here were derived automatically, often by joining two papers through a shared chemical. They need not mean that one gene acts on the other.

LRATD2 has its expression controlled by NOG [PMID 27188386]; TGFB1 [PMID 30165855]; TRIM33.
LRATD2 has its state changed by AQP7 [PMID 11972053, 32406909]; AQP9 [PMID 11972053, 19341753, 32406909]; AS3MT [PMID 28537708, 32406909]; CTSL [PMID 23968587, 32406909]; GSTO1 [PMID 16930657, 32406909]; PNP [PMID 12928150, 19248796, 32406909]; SLCO1B1 [PMID 16479312, 32406909].
LRATD2 is affected by 17beta-estradiol [PMID 23019147, 30165855]; 17beta-hydroxy-17-methylestra-4,9,11-trien-3-one [PMID 17010196]; BKM120 [PMID 36139627]; CGP 52608 [PMID 28238834]; Copper [PMID 24690739]; FR900359 [PMID 37730182]; Lactic Acid [PMID 30851411]; N(alpha)-methyl-L-tryptophan [PMID 31054353]; S-(1,2-dichlorovinyl)-L-cysteine [PMID 35811015]; Tungsten carbide [PMID 18078969]; aflatoxin B1 [PMID 21641981]; all-trans-retinoic acid [PMID 21934132]; aristolochic acid A [PMID 33212167]; arsenite(3-) [PMID 32406909]; benzo[a]pyrene diol epoxide I [PMID 19150397, 20018196, 20382639]; bis(2-chloroethyl) sulfide [PMID 25102026]; bis(2-ethylhexyl) phthalate [PMID 31163220]; bisphenol A [PMID 36232920]; butan-1-ol [PMID 29432896]; calcitriol [PMID 26485663]; carbamazepine [PMID 25979313]; chloroacetaldehyde [PMID 25596134]; cidofovir anhydrous [PMID 25596134]; cisplatin [PMID 25596134, 27392435]; cobalt atom [PMID 18078969].
LRATD2 is affected by cyclosporin A [PMID 25596134]; dioxygen [PMID 25596134]; disulfiram [PMID 24690739]; dorsomorphin [PMID 27188386]; doxorubicin [PMID 29803840]; ethanol [PMID 28986285]; genistein [PMID 23019147]; ivermectin [PMID 32959892]; lipopolysaccharide [PMID 35811015]; medroxyprogesterone acetate [PMID 20843944]; perfluorononanoic acid [PMID 32588087]; potassium chromate [PMID 22714537]; sotorasib [PMID 36139627]; temozolomide [PMID 31758290]; trametinib [PMID 36139627]; trichostatin A [PMID 24935251, 26272509, 27188386]; valproic acid [PMID 23179753, 24383497, 25979313, 28001369]; zoledronic acid [PMID 24714768, 25596134].
LRATD2 is in a complex with G3BP1; RORA.